Bisindole Alkaloids from the Alstonia Species: Recent Isolation, Bioactivity, Biosynthesis, and Synthesis
Bisindole Alkaloids from the Alstonia Species: Recent Isolation, Bioactivity, Biosynthesis, and Synthesis . Kamal P. Pandey, et al. Molecules. 2021 Jun;26(11):3459. PMC8201064, F2

Proposed biogenetic pathway to (−)-angustilongine E 6, (−)-angustilongine F 7, and (+)-angustilongine J 10.
